# CER3, protein ECERIFERUM 3 (Arabidopsis thaliana)

Lipid-related gene in the LIPID MAPS Proteome Database (LMP011094). Gene ID 835889. UniProt Q8H1Z0.

Synonyms: ECERIFERUM 3; FACELESS POLLEN 1; FLP1; MTI20.3; MTI20_3; WAX2; YRE
Alternate names: protein ECERIFERUM 3
Disruption Phenotype: Plants show postgenital fusion between aerial organs and severe male sterility in low-humidity environments. Altered cuticular waxes, but no effect on cutin load and composition. {ECO:0000269 PubMed:12724542, ECO:0000269 PubMed:12974811, ECO:0000269 PubMed:14756310, ECO:0000269 PubMed:17624331}.
Function: Involved in cuticule membrane and wax production, and in the typhine and sopropollenin biosynthesis of pollen. Core components of a very-long-chain alkane synthesis complex. May be the fatty acid reductase responsible for aldehyde formation. {ECO:0000269 PubMed:12724542, ECO:0000269 PubMed:12974811, ECO:0000269 PubMed:14756310, ECO:0000269 PubMed:22773744}.
Similarity: Belongs to the sterol desaturase family. {ECO:0000305}.
Subcellular Location: Endoplasmic reticulum membrane {ECO:0000269 PubMed:16618929, ECO:0000269 PubMed:19892830}; Multi- pass membrane protein {ECO:0000269 PubMed:16618929, ECO:0000269 PubMed:19892830}. Note=PubMed:16618929 indicates a vacuole membrane localization.
Subunit: Interacts with CER1. {ECO:0000269 PubMed:22773744}.
Tissue Specificity: Expressed in siliques, stems, flowers and weakly in leaves. Not detected in pollen, seeds and roots, but expressed in lateral root primordia. Specifically found in the L1 layer of the shoot apical meristem and in developing trichomes. {ECO:0000269 PubMed:12724542, ECO:0000269 PubMed:12974811, ECO:0000269 PubMed:14756310, ECO:0000269 PubMed:21386033}.
GO function: iron ion binding (IEA); oxidoreductase activity (IEA)
GO process: alkane biosynthetic process (IDA); cuticle development (IMP); cuticle hydrocarbon biosynthetic process (IMP); fatty acid biosynthetic process (IEA); pollen sperm cell differentiation (IMP); wax biosynthetic process (IMP)
GO component: endoplasmic reticulum (IEA); integral component of membrane (IEA); membrane (ISS); plasma membrane (IDA)
Domains: Fatty_acid_hydroxylase; NAD(P)-binding domain; Uncharacterised domain Wax2, C-terminal